Compound: alpha-D-Mannosyl-(1->4)-alpha-L-rhamnosyl-(1->3)-alpha-D-galactosyl-diphosphoundecaprenol
KEGG compound C04724
Also called: alpha-D-Man-(1->4)-alpha-L-Rha-(1->3)-alpha-D-Gal-PP-Und; D-Mannosyl-L-rhamnosyl-D-galactose-1-diphospholipid

Properties
Formula: C73H122O21P2
Exact mass: 1396.7954
Mol weight: 1397.68

Reactions
CDP-abequose + alpha-D-Mannosyl-(1->4)-alpha-L-rhamnosyl-(1->3)-alpha-D-galactosyl-diphosphoundecaprenol <=> CDP + alpha-D-Abequosyl-(1->3)-alpha-D-mannosyl-(1->4)-alpha-L-rhamnosyl-(1->3)-alpha-D-galactosyl-diphosphoundecaprenol (R04581, EC 2.4.1.60)
alpha-L-Rhamnosyl-(1->3)-alpha-D-galactosyl-diphosphoundecaprenol + GDP-mannose <=> alpha-D-Mannosyl-(1->4)-alpha-L-rhamnosyl-(1->3)-alpha-D-galactosyl-diphosphoundecaprenol + GDP (R08858, EC 2.4.1.-)

Classification
Lipids > PR  Prenol lipids > PR03 Polyprenols > PR0303 Bactoprenol diphosphates

Cross-references
PubChem: 7295
NIKKAJI: J2.753.394I
